One subsystem of iECSF_1327, a genome-scale metabolic model of Escherichia coli SE15: 19 reactions and 19 genes.

reaction | equation | compartment | EC | gene rule | PMID
Aspartate kinase | L-Aspartate + ATP <=> 4-Phospho-L-aspartate + ADP | cytosol | 2.7.2.4 | ECSF_0002 or ECSF_3800 or ECSF_3881 | -
Aspartate-semialdehyde dehydrogenase | L-Aspartate 4-semialdehyde + NADP+ + Phosphate <=> 4-Phospho-L-aspartate + H+ + NADPH | cytosol | 1.2.1.11 | ECSF_3254 | -
L-allo-threonine dehydrogenase | L-Allo-threonine + NADP+ <=> L-2-Amino-3-oxobutanoate + H+ + NADPH | cytosol | 1.1.1.381 | ECSF_1434 | -
L-2-amino-3-oxobutanoate decarboxylation (spontaneous) | L-2-Amino-3-oxobutanoate + H+ => Aminoacetone + CO2 | cytosol | 1.1.1.381 | none (spontaneous) | -
Aminopropanol dehydrogenase reversible | Aminoacetone + H+ + NADH <=> 1-Aminopropan-2-ol + NAD+ | cytosol | 2.3.1.37, 1.1.1.75 | ECSF_3807 | -
Homoserine dehydrogenase (NADPH) | L-Homoserine + NADP+ <=> L-Aspartate 4-semialdehyde + H+ + NADPH | cytosol | 1.1.1.3 | ECSF_3800 or ECSF_0002 | -
Dihydrodipicolinate synthase | L-Aspartate 4-semialdehyde + Pyruvate => 2,3-Dihydrodipicolinate + 2 H2O + H+ | cytosol | - | ECSF_2331 | -
Dihydrodipicolinate reductase (NADPH) | 2,3-Dihydrodipicolinate + H+ + NADPH => NADP+ + 2,3,4,5-Tetrahydrodipicolinate | cytosol | 1.3.1.26 | ECSF_0033 | -
Tetrahydrodipicolinate succinylase | H2O + Succinyl-CoA + 2,3,4,5-Tetrahydrodipicolinate => CoA + N-Succinyl-2-L-amino-6-oxoheptanedioate | cytosol | 2.3.1.117 | ECSF_0181 | -
Succinyldiaminopimelate transaminase | 2-Oxoglutarate + N-Succinyl-LL-2,6-diaminoheptanedioate <=> L-Glutamate + N-Succinyl-2-L-amino-6-oxoheptanedioate | cytosol | 2.6.1.17 | ECSF_3186 | -
Homoserine kinase | ATP + L-Homoserine => ADP + H+ + O-Phospho-L-homoserine | cytosol | 2.7.1.39 | ECSF_0003 | -
Threonine synthase | H2O + O-Phospho-L-homoserine => Phosphate + L-Threonine | cytosol | 4.2.3.1 | ECSF_0004 | -
Threonine aldolase | L-Threonine => Acetaldehyde + Glycine | cytosol | 4.1.2.5, 4.1.2.48 | ECSF_2389 or ECSF_0795 | -
Phospho-L-threonine phosphatase (periplasmic) | H2O + L-Threonine O-3-phosphate => Phosphate + L-Threonine | periplasm | 3.1.3 | ECSF_3925 | -
Succinyl-diaminopimelate desuccinylase | H2O + N-Succinyl-LL-2,6-diaminoheptanedioate => LL-2,6-Diaminoheptanedioate + Succinate | cytosol | 3.5.1.18 | ECSF_2324 | -
Diaminopimelate epimerase | LL-2,6-Diaminoheptanedioate <=> Meso-2,6-Diaminoheptanedioate | cytosol | 5.1.1.7 | ECSF_3648 | -
Diaminopimelate decarboxylase | Meso-2,6-Diaminoheptanedioate + H+ => CO2 + L-Lysine | cytosol | 4.1.1.20 | ECSF_2653 | -
Lysine decarboxylase | H+ + L-Lysine => 1,5-Diaminopentane + CO2 | cytosol | 4.1.1.18 | ECSF_0201 | -
L-allo-Threonine Aldolase | L-Allo-threonine => Acetaldehyde + Glycine | cytosol | - | ECSF_2389 or ECSF_0795 | -

Subsystem: Threonine and Lysine Metabolism